Metabolic and proteomic disruption of glycolysis and the TCA cycle following VX exposure
Discovery of treatment for nerve agents targeting a new metabolic pathway. Trevor Glaros, et al. Arch Toxicol. 2020;94(9):3249-3264. PMC7415758, F4

Metabolic and proteomic disruption of glycolysis and the TCA cycle following VX exposure. All proteins and metabolites identified and quantified within these pathways are displayed. A series of symbols next to each protein (square) or metabolite (circle) represent each molecule’s temporal expression profiles. The first circle is a summation of all early time points up to 24 h. The second circle represents all ‘mid’ time points between days 1–7. The final circle denotes all ‘late’ time points between days 7–14

Candidate Homo sapiens genes, from OCR of the figure and alias matching: IDH1
